Potential mechanism of AICD-mediated gene regulation
Neprilysin and Aβ Clearance: Impact of the APP Intracellular Domain in NEP Regulation and Implications in Alzheimer’s Disease. Marcus O. W. Grimm, et al. Front Aging Neurosci. 2013;5:98. PMC3870290, F4

Model of potential mechanism of AICD-mediated gene regulation. The two different APP cleavage pathways have been shown to occur in distinct subcellular localizations. While the non-amyloidogenic pathway by α- and γ-secretase cleavage takes place at the plasma membrane, the amyloidogenic APP processing is discussed to take mainly place in endosomes. The APP intracellular domain (AICD) generated by non-amyloidogenic APP processing is rapidly degraded by, e.g., the proteasome, insulin-degrading enzyme (IDE), Cathepsin B, and Caspase-3 into smaller fragments. In contrast, AICD generated by amyloidogenic APP processing can be stabilized by binding to Fe65 or JIP-1 and translocated to the nucleus, where the gene regulatory AFT (AICD, Fe65, Tip60) or AJT (AICD, JIP-1, Tip60) complexes are formed. Alternatively to Tip60, the transcription factor CP2/LSF/LBP1 is hypothesized to interact with Fe65 and activate AICD-mediated gene transcription. Binding to the MED12 protein links these complexes to the RNA polymerase transcription apparatus. Additionally binding of AICD to MINT1/X11α or the interaction of Dexras1 with the PTB2 domain of Fe65 results in an inhibition of Fe65/AICD induced transcription.

Automatic matches of the figure's words to Homo sapiens gene names (unchecked): APP, IDE, C3, LBP, MED12
